OptFlux repository model iCyh755: octane oxidation
Organism: an organism that the file does not name
1 reaction and 13 genes.
The model file names no subsystems; reactions are grouped by the subsystem or pathway that their identifiers have in BiGG, VMH, KEGG or MetaCyc, so a group may be only a fragment of its pathway.

1. fatty-acid--CoA ligase (octanoate), peroxisomal (rxn09444), EC 6.2.1.3
   H+ + ATP + CoA + octanoate → PPi + AMP + Octanoyl-CoA  (cytosol)
   Genes: Cyan8802_0339 or Cyan8802_1861 or Cyan8802_1865 or Cyan8802_2184 or Cyan8802_3090 or Cyan8802_3092 or Cyan8802_3094 or Cyan8802_3097 or Cyan8802_3737 or Cyan8802_3739 or Cyan8802_3740 or Cyan8802_3741 or Cyan8802_4074

Genes: Cyan8802_0339, Cyan8802_1861, Cyan8802_1865, Cyan8802_2184, Cyan8802_3090, Cyan8802_3092, Cyan8802_3094, Cyan8802_3097, Cyan8802_3737, Cyan8802_3739, Cyan8802_3740, Cyan8802_3741, Cyan8802_4074